Pathway: 4-aminobutanoate degradation
Organism: Rattus norvegicus (Rat)

Class: Amino-acid degradation

Member: Succinate-semialdehyde dehydrogenase, mitochondrial, gene Aldh5a1, UniProt P51650, EC 1.2.1.24
  succinate semialdehyde + NAD(+) + H2O => succinate + NADH + 2 H(+) [RHEA:13217] PMID:7814412
  Regulation: Redox-regulated. Inhibited under oxidizing conditions (By similarity).
  Location: Mitochondrion
  Function: Catalyzes one step in the degradation of the inhibitory neurotransmitter gamma-aminobutyric acid (GABA).
